avenacin A-1 biosynthesis

Source: MetaCyc pathway diagram

Processes:
1. H+ + NAD(P)H + O2 + β-amyrin => 12,13β-epoxy-β-amyrin + H2O + NAD(P)+
   catalysed by: cytochrome P450 dependent β-amyrin monooxygenase
2. NAD(P)H + O2 + 12,13β-epoxy-β-amyrin + H+ => 12,13β-epoxy-16β-hydroxy-β-amyrin + H2O + NAD(P)+
   catalysed by: cytochrome P450 dependent β-amyrin monooxygenase
3. β-amyrin + a reduced [NADPH-hemoprotein reductase] + O2 => H2O + maniladiol + an oxidized [NADPH-hemoprotein reductase]
   catalysed by: cytochrome P450 dependent β-amyrin monooxygenase
4. maniladiol + H+ + NAD(P)H + O2 => H2O + NAD(P)+ + 12,13β-epoxy-16β-hydroxy-β-amyrin
   catalysed by: cytochrome P450 dependent β-amyrin monooxygenase
5. 12,13β-epoxy-16β-hydroxy-β-amyrin => monodeglucosyl des-acyl avenacin A
6. UDP-α-D-glucose + monodeglucosyl des-acyl avenacin A => H+ + des-acyl avenacin A + UDP
   catalysed by: avenacin A glucosyltransferase
7. des-acyl avenacin A + N-methylanthraniloyl-β-D-glucopyranose => D-glucopyranose + avenacin A-1
   catalysed by: SCPL desacyl avenacin acyltransferase (large subunit SCPL1, small subunit SCPL1)

Identifier: PWY-7473
